L-serine biosynthesis in Yersinia pestis bv. Antiqua (strain Antiqua)

Class: Amino-acid biosynthesis

Sub-pathway: L-serine from 3-phospho-D-glycerate
Step 2 of 3: Phosphoserine aminotransferase, gene serC (YPA_0680), UniProt Q1CA74, EC 2.6.1.52
  O-phospho-L-serine + 2-oxoglutarate = 3-phosphooxypyruvate + L-glutamate [RHEA:14329]
  4-(phosphooxy)-L-threonine + 2-oxoglutarate = (R)-3-hydroxy-2-oxo-4-phosphooxybutanoate + L-glutamate [RHEA:16573]
  Cofactors: pyridoxal 5'-phosphate
  Location: Cytoplasm
  Evidence for the pathway: by sequence model
